Pathway figure: Role of Protein Kinase C in the Pathophysiology of Diabetes-Associated Atherosclerosis
Paper: Potential Role of Protein Kinase C in the Pathophysiology of Diabetes-Associated Atherosclerosis. Chih-Feng Lien, et al. Front Pharmacol. 2021;12:716332. PMC8283198, F2
Text mining of the figure suggests these Homo sapiens genes: PCSK9, LDLR, ICAM1, VCAM1

Caption: Involvement of specific protein kinase C isoform in diabetes-associated atherosclerosis. In the normal status, activated insulin signaling enhances PKCδ through mTORC1 signaling pathway in hepatocytes. Activated PKCδ maintains LDLR protein expression by inhibiting expression of proprotein convertase subtilisin/kexin type 9 (PCSK9). Under insulin resistance status, impaired insulin signaling results in suppression of mTORC1 and PKCδ expressions, which enhances PCSK9 expression and promotes LDLR degradation, contributing to diabetes-associated dyslipidemia. Hyperglycemia activates PKCβ to decrease eNOS activity and increase TGFβ expression, which enhances adhesion molecules, such as ICAM-1 and VCAM-1, expression in ECs. Moreover, Hyperglycemia further promotes macrophage inflammation and adhesion to ECs via PKCβ activation. Those data reveal that PKCδ and PKCβ play central roles in diabetes-associated atherosclerosis.
